3 reactions in ModelSEED biochemistry, ordered through shared intermediates.

1. serine racemase (rxn00425): L-Serine <=> D-Serine. EC 5.1.1.10, 5.1.1.18; dG'0 0.0 +/- 0.9 kcal/mol (Group contribution)
2. D-alanine:D-serine ligase (ADP-forming) (rxn16437): ATP + D-Alanine + D-Serine <=> ADP + Phosphate + H+ + D-Alanyl-D-serine. EC 6.3.2.35
3. D-Ala-D-Ala dipeptidase (rxn07466): H2O + Ala-Ala <=> 2 D-Alanine. EC 3.4.13.22, 3.4.17.14

The MetaCyc pathway above is vancomycin resistance II.
Classes: Vancomycin Resistance; Antibiotic Resistance; Detoxification; Cell Wall Biosynthesis; Cell Structure Biosynthesis